2,3-O-phytanyl-sn-glycero-1-phospho-myo-inositol (cpd15860) in ModelSEED biochemistry

formula C49H98O11P, charge -1, mass 893.0

BiGG dpgpi

Formed in:
- 8 NADPH + 8 H+ + 2,3-di-O-geranyl-sn-glycero-1-phospho-myo-inositol <=> 8 NADP + 2,3-O-phytanyl-sn-glycero-1-phospho-myo-inositol (rxn10442)
Consumed in:
- UDP-N-acetylglucosamine + 2,3-O-phytanyl-sn-glycero-1-phospho-myo-inositol <=> UDP + H+ + N-Acetyl-D-glucosaminyl archaetidylinositol (rxn10430)